Organism: Homo sapiens

Components:
the complex Complement factor I complex (CPX-6165), 1 copy
the complex Complement C3b complex (CPX-973), 1 copy
CFH (Complement factor H, UniProt P08603)

All protein subunits: C3, CFH, CFI
Disease: Atypical hemolytic-uremic syndrome (aHUS) with H factor anomaly [MONDO:0019738]: a thrombotic microangiopathy characterized by mechanical hemolytic anemia, thrombocytopenia, and renal dysfunction.; Familial drusen / Doyne honeycomb retinal dystrophy (DHRD) [MONDO:0007471]: a condition that affects the eyes and causes vision loss. It is characterized bysmall, round, white spots known as drusen that accumulate beneath the retinal pigment epithelium(the pigmented layer of the retina). Over time, drusen may grow and come together, creating a honeycomb pattern. It usually begins in early to mid adulthood, but the age of onset varies.The degree of vision loss also varies. DHRD is usually caused by mutations in the EFEMP1 gene and is inherited in an autosomal dominant manner.; Age-related macular degeneration [EFO:0001365]: age-related loss of vision in the central portion of the retina (macula), secondary to retinal degeneration.; Atypical hemolytic-uremic syndrome with C3 anomaly [MONDO:0016244 & MONDO:0013043]: an autosomal dominant, atypical form of hemolytic-uremic syndrome (aHUS, a thrombotic microangiopathy) characterized by mechanical hemolytic anemia, thrombocytopenia, and renal dysfunction.; Complement component 3 (C3) deficiency [MONDO:0013417]: a rare, autosomal recessive defect of the complement classical pathway. Patients develop recurrent, severe, pyogenic infections because of ineffective opsonization of pathogens. Some patients may also develop autoimmune disorders, such as arthralgia and vasculitic rashes, lupus-like syndrome and membranoproliferative glomerulonephritis.; Atypical hemolytic-uremic syndrome with I factor anomaly [MONDO:0013041]: a thrombotic microangiopathy characterized by mechanical hemolytic anemia, thrombocytopenia, and renal dysfunction.; Immunodeficiency with factor H anomaly [MONDO:0016061]: a thrombotic microangiopathy characterized by mechanical hemolytic anemia, thrombocytopenia, and renal dysfunction.
EC: 3.4.21.45
Reactome: R-HSA-976770
PDB structures: 5o32
Evidence: physical interaction evidence used in manual assertion (ECO:0000353)
References: PMID 20378178, PMID 28671664, PMID 26489954

Complex: Complement factor I-H-C3b complex
Complex Portal accession: CPX-6164

Serine-type endopeptidase complex of the alternative pathway (AP) of complement activation that maintains a well-balanced immune response by modulating complement activation. Downregulates the AP by proteolytically inactivating fluid-phase and already-deposited C3b (CPX-973).

Properties: CFI binds C3b-CFH either in the fluid phase or on the cell surface. It binds between CFH domains 2 and 3 and a reoriented C3b C-terminal domain and deactivates C3b by cleaving it twice, resulting in complement C3 fragments iC3b and C3f.

Gene Ontology: regulation of complement activation, alternative pathway (GO:0030451); extracellular space (GO:0005615); calcium ion binding (GO:0005509); serine-type endopeptidase complex (GO:1905370); serine-type endopeptidase activity (GO:0004252); proteolysis (GO:0006508)